Dynein-2 complex, light-chain variant 6
Organism: Homo sapiens
Complex Portal accession: CPX-26364
Also called: Cytoplasmic dynein-2 complex; Cytoskeletal motor complex

Multi-protein molecular motor. Dynein-2 is one of three major classes of dynein, which share a conserved motor domain that couples ATP hydrolysis with conformational changes to power movement of cargoes along microtubules within cilia. Dynein-2 is vital for the assembly and powering of retrograde intra-flagellar transport of cargoes from the tip of cilia and flagella to the base for recycling or degradation . Acts as a negative regulator of the Toll-like receptor and IL1R1 (P14778) signalling pathways. Inhibits the MAP3K7 (O43318) induced NF-kappa-B activation pathway. Mutations in dynein's intermediate chains (ICs), light IC and the heavy chain (HC) DYNC2H1 are associated microcephaly, as well as a subset of skeletal-ciliopathies encompassing a wide spectrum of human diseases including primary ciliary dyskinesia and short-rib thoracic dysplasia.

Properties: Roughly over 1MDa, Dynein-2 can be composed of up to 16 copies of at least eight different proteins in humans. Dynein-2 is typically composed of: i) three types of light chains (LC) commonly shared between dyneins, and ii) five components specific to dynein-2, which includes a force-generating motor-domain-containing-HC, DYNC2H1 with a ring of six ATPases associated with diverse cellular activities (AAA+) modules. The other components arise from a pool of one LC-intermediate DYNC2LI1, four LCs DYNLRB1, DYNLL2, DYNLT1, DYNLT2B and two different ICs, DYNC2I1 and DYNC2I2. The Light ICs serve as a major binding interface for cargo-adaptor proteins, the ICs interact with dynactin (CPX-26352) while the LCs are reported to bind to distinct cargo protein subsets to create diversity in cargo-dynein interactions. DYNC2H1 recruits the two intermediate chains (DYNC2I1 and DYNC2I2), which form a dimer via their beta-propeller domains. This results in an asymmetric orientation with one straight and one twisted tail DYN2H1 cytoplasmic tail. 1-3 DYNLL2 dimers bridge the DYNC2I1-DYNC2I2 heterodimer. DYNC2H1’s C-terminal region forms the motor domain, converting the energy from ATP hydrolysis into movement, while the N-terminal forms the tail that binds the other subunits and holds the two heavy chains in a homodimer. DYNC2LI1 binds directly to the tail of each of the two DYNC2H1 and is important for stabilising its structure. The intermediate chain DYNC2I2 is thought to preferentially interact with DYNLL1/2 and DYNLRB1/2, whilst DYNC2I1 preferentially interacts with the DYNLT1/3-DYNLT2B.

Gene Ontology: ATP hydrolysis activity (GO:0016887); intraciliary retrograde transport (GO:0035721); microtubule motor activity (GO:0003777); dynein complex (GO:0030286); male germ cell nucleus (GO:0001673); cilium (GO:0005929)

Components:
DYNLT1 (Dynein light chain Tctex-type 1, UniProt P63172), 1 copy
DYNC2H1 (Cytoplasmic dynein 2 heavy chain 1, UniProt Q8NCM8), 2 copies
DYNC2LI1 (Cytoplasmic dynein 2 light intermediate chain 1, UniProt Q8TCX1), 2 copies
DYNLRB2 (Dynein light chain roadblock-type 2, UniProt Q8TF09), 2 copies
DYNC2I1 (Cytoplasmic dynein 2 intermediate chain 1, UniProt Q8WVS4), 1 copy
DYNLT2B (Dynein light chain Tctex-type protein 2B, UniProt Q8WW35), 1 copy
DYNC2I2 (Cytoplasmic dynein 2 intermediate chain 2, UniProt Q96EX3), 1 copy
DYNLL2 (Dynein light chain 2, cytoplasmic, UniProt Q96FJ2), 6 copies

Reactome: R-HSA-5625411, R-HSA-5624940
PDB structures: 6RLB, 8RGI, 2XQQ, 6RLA
EMDB maps: EMD-4918, EMD-4917
hu.MAP: huMAP3_04225.1
Evidence: biological system reconstruction evidence based on inference from background scientific knowledge used in manual assertion (ECO:0005547)
References: PMID 31451806, PMID 25470043, PMID 30065109, PMID 19521662, PMID 38454149, PMID 35006274, PMID 32229580